Type: synthetic organic

Targets:
K2P10.1 [KCNK10] (activator, activation; pEC50 6.5; human; PMID 39981749)
K2P2.1 [KCNK2] (activator, activation; pEC50 5.6; human; PMID 39981749)

Ligand: ONO-2920632